Organism: Latilactobacillus sakei subsp. sakei (strain 23K) (Lactobacillus sakei subsp. sakei)

Member: D-alanyl carrier protein, gene dltC (LCA_0397), UniProt Q38YM9
  Location: Cytoplasm
  Function: Carrier protein involved in the D-alanylation of lipoteichoic acid (LTA). The loading of thioester-linked D-alanine onto DltC is catalyzed by D-alanine--D-alanyl carrier protein ligase DltA. The DltC-carried D-alanyl group is further transferred to cell membrane phosphatidylglycerol (PG) by forming an ester bond, probably catalyzed by DltD. D-alanylation of LTA plays an important role in modulating the properties of the cell wall in Gram-positive bacteria, influencing the net charge of the cell wall.
  Evidence for the pathway: by sequence model

Pathway: lipoteichoic acid biosynthesis (cell wall biogenesis) in Latilactobacillus sakei subsp. sakei (strain 23K) (Lactobacillus sakei subsp. sakei).
